Ubiquinone biosynthesis in Rubrivivax gelatinosus (strain NBRC 100245 / IL144)

Class: Cofactor biosynthesis

Member: Ubiquinone/menaquinone biosynthesis C-methyltransferase UbiE, gene ubiE (RGE_33790), UniProt Q9JPD1, EC 2.1.1.163, 2.1.1.201
  a 2-demethylmenaquinol + S-adenosyl-L-methionine = a menaquinol + S-adenosyl-L-homocysteine + H(+) [RHEA:42640]
  a 2-methoxy-6-(all-trans-polyprenyl)benzene-1,4-diol + S-adenosyl-L-methionine = a 5-methoxy-2-methyl-3-(all-trans-polyprenyl)benzene-1,4-diol + S-adenosyl-L-homocysteine + H(+) [RHEA:28286]
  Function: Methyltransferase required for the conversion of demethylmenaquinol (DMKH2) to menaquinol (MKH2) and the conversion of 2-polyprenyl-6-methoxy-1,4-benzoquinol (DDMQH2) to 2-polyprenyl-3-methyl-6-methoxy-1,4-benzoquinol (DMQH2).
  Evidence for the pathway: by sequence model
